Organism: Methanopyrus kandleri (strain AV19 / DSM 6324 / JCM 9639 / NBRC 100938)

Member: 7-cyano-7-deazaguanine synthase, gene queC (MK1065), UniProt Q8TWG9, EC 6.3.4.20
  7-carboxy-7-carbaguanine + NH4(+) + 2 ATP => 7-cyano-7-carbaguanine + 2 AMP + 2 diphosphate + 2 H(+) [RHEA:27982]
  7-carboxy-7-carbaguanine + ATP + H(+) => 7-carboxyadenylyl-7-carbaguanine + diphosphate [RHEA:85175]
  7-carboxyadenylyl-7-carbaguanine + NH4(+) => 7-amido-7-carbaguanine + AMP + 2 H(+) [RHEA:85179]
  7-amido-7-carbaguanine + ATP => 7-iminomethyladenylyl-7-carbaguanine + diphosphate [RHEA:85183]
  7-iminomethyladenylyl-7-carbaguanine => 7-cyano-7-carbaguanine + AMP + H(+) [RHEA:85187]
  Cofactors: Zn(2+)
  Function: Catalyzes the ATP-dependent conversion of 7-carboxy-7-deazaguanine (CDG) to 7-cyano-7-deazaguanine (preQ(0)).
  Evidence for the pathway: by sequence model
Member: 7-carboxy-7-deazaguanine synthase, gene queE (MK0818), UniProt Q8TX58, EC 4.3.99.3
  6-carboxy-5,6,7,8-tetrahydropterin + H(+) = 7-carboxy-7-carbaguanine + NH4(+) [RHEA:27974]
  Cofactors: [4Fe-4S] cluster, S-adenosyl-L-methionine, Mg(2+)
  Evidence for the pathway: by sequence model

Pathway: 7-cyano-7-deazaguanine biosynthesis (purine metabolism) in Methanopyrus kandleri (strain AV19 / DSM 6324 / JCM 9639 / NBRC 100938).
